D-allose degradation

Source: MetaCyc pathway diagram

Identifier: PWY0-44

Processes:
1. ATP + D-allopyranose => aldehydo-D-allose 6-phosphate + ADP + H+
   catalysed by: AlsK
2. aldehydo-D-allose 6-phosphate <=> D-allulose 6-phosphate
   catalysed by: RpiB
3. D-allulose 6-phosphate => F6P
   catalysed by: AlsE
